Complex: SNARE complex (Snap25, Stx1a, Vamp8)
Organism: Rattus norvegicus
Source: CORUM 5.0

Subunits:
Snap25
Stx1a
Vamp8